Organism: Homo sapiens
Source: DisGeNet, disease

Members (2):
1. COL4A1, COL4A2

Category: PORENCEPHALY, FAMILIAL